sodium arsenate (part 4 of 5)
Homo sapiens, Comparative Toxicogenomics Database, MeSH C009277

- [sodium arsenate results in increased abundance of arsenic acid] which results in increased expression of NCF2 mRNA (PMID 38630284)
- nobiletin inhibits the reaction [sodium arsenate results in decreased expression of ND5 protein] (PMID 38348393)
- nobiletin inhibits the reaction [sodium arsenate results in increased expression of NDUFA10 protein] (PMID 38348393)
- nobiletin inhibits the reaction [sodium arsenate results in decreased expression of NDUFS1 protein] (PMID 38348393)
- [sodium arsenate results in increased abundance of Arsenic] which results in decreased expression of NEFM mRNA (PMID 32525701)
- nobiletin inhibits the reaction [sodium arsenate results in increased expression of NEMF protein] (PMID 38348393)
- [sodium arsenate results in increased abundance of Arsenic] which results in increased expression of NEU1 mRNA (PMID 32525701)
- [sodium arsenate results in increased abundance of Arsenic] which affects the localization of NFE2L2 protein (PMID 32525701)
- [sodium arsenate results in increased abundance of Arsenic] which results in increased expression of and affects the localization of NFE2L2 protein (PMID 33434570)
- [sodium arsenate results in increased abundance of Arsenic] which results in increased expression of NFE2L2 mRNA (PMID 33434570)
- [sodium arsenate results in increased abundance of Arsenic] which results in increased expression of NFE2L2 protein (PMID 33434570)
- sodium arsenate results in increased localization of and results in increased activity of NFE2L2 protein (PMID 38876227)
- [sodium arsenate results in increased abundance of Arsenic] which results in decreased expression of NFE2L3 mRNA (PMID 32525701)
- [sodium arsenate results in increased abundance of Arsenic] which results in decreased expression of NLRX1 mRNA (PMID 32525701)
- [sodium arsenate results in increased abundance of Arsenic] which results in decreased expression of NME5 mRNA (PMID 32525701)
- [sodium arsenate results in increased abundance of Arsenic] which results in decreased expression of NMU mRNA (PMID 32525701)
- [sodium arsenate results in increased abundance of Arsenic] which results in increased expression of NQO1 mRNA (PMID 32525701, 33434570)
- [sodium arsenate results in increased abundance of Arsenic] which results in increased expression of NQO1 protein (PMID 32525701, 33434570)
- SQSTM1 protein affects the reaction [[sodium arsenate results in increased abundance of Arsenic] which results in increased expression of NQO1 protein] (PMID 32525701)
- [sodium arsenate results in increased abundance of Arsenic] which results in increased expression of NRCAM mRNA (PMID 32525701)
- [sodium arsenate results in increased abundance of Arsenic] which results in decreased expression of NREP mRNA (PMID 32525701)
- [sodium arsenate results in increased abundance of Arsenic] which results in increased expression of NRP1 mRNA (PMID 32525701)
- [sodium arsenate results in increased abundance of Arsenic] which results in increased expression of NSMCE2 mRNA (PMID 32525701)
- [sodium arsenate results in increased abundance of Arsenic] which results in increased expression of NT5E mRNA (PMID 32525701)
- [sodium arsenate results in increased abundance of Arsenic] which results in increased expression of NTM mRNA (PMID 32525701)
- [sodium arsenate results in increased abundance of Arsenic] which results in decreased expression of NUDT1 mRNA (PMID 32525701)
- [sodium arsenate results in increased abundance of Arsenic] which results in decreased expression of NUDT18 mRNA (PMID 32525701)
- [sodium arsenate results in increased abundance of Arsenic] which results in decreased expression of NUDT7 mRNA (PMID 32525701)
- nobiletin inhibits the reaction [sodium arsenate results in increased expression of NUP107 protein] (PMID 38348393)
- nobiletin inhibits the reaction [sodium arsenate results in increased expression of NUP188 protein] (PMID 38348393)
- nobiletin inhibits the reaction [sodium arsenate results in increased expression of NUP205 protein] (PMID 38348393)
- nobiletin inhibits the reaction [sodium arsenate results in increased expression of NUP210 protein] (PMID 38348393)
- [sodium arsenate results in increased abundance of Arsenic] which results in decreased expression of NUP62CL mRNA (PMID 32525701)
- nobiletin inhibits the reaction [sodium arsenate results in decreased expression of NUTF2 protein] (PMID 38348393)
- nobiletin inhibits the reaction [sodium arsenate results in decreased expression of NXF1 protein] (PMID 38348393)
- [sodium arsenate results in increased abundance of Arsenic] which results in decreased expression of OAS1 mRNA (PMID 32525701)
- [sodium arsenate results in increased abundance of Arsenic] which results in decreased expression of OAS3 mRNA (PMID 32525701)
- [sodium arsenate results in increased abundance of Arsenic] which results in decreased expression of OASL mRNA (PMID 32525701)
- [sodium arsenate results in increased abundance of Arsenic] which results in decreased expression of ODAD4 mRNA (PMID 32525701)
- [sodium arsenate results in increased abundance of Arsenic] which results in increased expression of OSBPL8 mRNA (PMID 32525701)
- [sodium arsenate results in increased abundance of Arsenic] which results in increased expression of OSGIN1 mRNA (PMID 32525701)
- [sodium arsenate results in increased abundance of Arsenic] which results in decreased expression of OTUB2 mRNA (PMID 32525701)
- [sodium arsenate results in increased abundance of Arsenic] which results in decreased expression of OVOL1 mRNA (PMID 32525701)
- [sodium arsenate results in increased abundance of Arsenic] which results in decreased expression of P2RX7 mRNA (PMID 32525701)
- [sodium arsenate results in increased abundance of arsenic acid] which results in decreased expression of P2RY2 mRNA (PMID 38630284)
- [sodium arsenate results in increased abundance of Arsenic] which results in decreased expression of PALMD mRNA (PMID 32525701)
- [sodium arsenate results in increased abundance of Arsenic] which results in increased expression of PAMR1 mRNA (PMID 32525701)
- [sodium arsenate results in increased abundance of Arsenic] which results in increased expression of PANX2 mRNA (PMID 32525701)
- nobiletin inhibits the reaction [sodium arsenate results in decreased expression of PC protein] (PMID 38348393)
- [sodium arsenate results in increased abundance of Arsenic] which results in decreased expression of PCSK6 mRNA (PMID 32525701)
- nobiletin inhibits the reaction [sodium arsenate results in decreased expression of PDHA1 protein] (PMID 38348393)
- [sodium arsenate results in increased abundance of Arsenic] which results in increased expression of PDXP mRNA (PMID 32525701)
- [sodium arsenate results in increased abundance of Arsenic] which results in decreased expression of PDZD2 mRNA (PMID 32525701)
- [sodium arsenate results in increased abundance of Arsenic] which results in decreased expression of PDZK1IP1 mRNA (PMID 32525701)
- [sodium arsenate results in increased abundance of Arsenic] which results in decreased expression of PELI1 mRNA (PMID 32525701)
- [sodium arsenate results in increased abundance of Arsenic] which results in decreased expression of PER2 mRNA (PMID 32525701)
- [sodium arsenate results in increased abundance of Arsenic] which results in decreased expression of PEX11G mRNA (PMID 32525701)
- [sodium arsenate results in increased abundance of Arsenic] which results in increased expression of PFKFB3 mRNA (PMID 32525701)
- [sodium arsenate results in increased abundance of Arsenic] which results in increased expression of PFKFB4 mRNA (PMID 32525701)
- [sodium arsenate results in increased abundance of Arsenic] which results in increased expression of PGD mRNA (PMID 32525701)
- [sodium arsenate results in increased abundance of Arsenic] which results in increased expression of PGF mRNA (PMID 32525701)
- [sodium arsenate results in increased abundance of Arsenic] which results in increased expression of PHEX mRNA (PMID 32525701)
- [sodium arsenate results in increased abundance of Arsenic] which results in increased expression of PHYHIPL mRNA (PMID 32525701)
- [sodium arsenate results in increased abundance of Arsenic] which results in decreased expression of PID1 mRNA (PMID 32525701)
- [sodium arsenate results in increased abundance of arsenic acid] which results in decreased expression of PIGR mRNA (PMID 38630284)
- [sodium arsenate results in increased abundance of Arsenic] which results in increased expression of PITRM1 mRNA (PMID 32525701)
- [sodium arsenate results in increased abundance of Arsenic] which results in decreased expression of PLA2G4D mRNA (PMID 32525701)
- [sodium arsenate results in increased abundance of Arsenic] which results in decreased expression of PLA2G4E mRNA (PMID 32525701)
- [sodium arsenate results in increased abundance of Arsenic] which results in decreased expression of PLA2G4F mRNA (PMID 32525701)
- [sodium arsenate results in increased abundance of Arsenic] which results in decreased expression of PLA2G7 mRNA (PMID 32525701)
- [sodium arsenate results in increased abundance of Arsenic] which results in decreased expression of PLBD1 mRNA (PMID 32525701)
- [sodium arsenate results in increased abundance of Arsenic] which results in decreased expression of PLCD1 mRNA (PMID 32525701)
- nobiletin inhibits the reaction [sodium arsenate results in decreased expression of PLCG1 protein] (PMID 38348393)
- [sodium arsenate results in increased abundance of Arsenic] which results in increased expression of PLD5 mRNA (PMID 32525701)
- [sodium arsenate results in increased abundance of Arsenic] which results in increased expression of PLEKHA6 mRNA (PMID 32525701)
- [sodium arsenate results in increased abundance of Arsenic] which results in increased expression of PLEKHB2 mRNA (PMID 32525701)
- [sodium arsenate results in increased abundance of Arsenic] which results in increased expression of PLEKHF1 mRNA (PMID 32525701)
- [sodium arsenate results in increased abundance of Arsenic] which results in decreased expression of PLEKHG1 mRNA (PMID 32525701)
- [sodium arsenate results in increased abundance of Arsenic] which results in increased expression of PLEKHM1 mRNA (PMID 32525701)
- [sodium arsenate results in increased abundance of Arsenic] which results in increased expression of PLIN2 mRNA (PMID 32525701)
- [sodium arsenate results in increased abundance of Arsenic] which results in increased expression of PLOD2 mRNA (PMID 32525701)
- [sodium arsenate results in increased abundance of Arsenic] which results in decreased expression of PLXDC2 mRNA (PMID 32525701)
- nobiletin inhibits the reaction [sodium arsenate results in decreased expression of PMPCA protein] (PMID 38348393)
- [sodium arsenate results in increased abundance of Arsenic] which results in increased expression of POPDC3 mRNA (PMID 32525701)
- [sodium arsenate results in increased abundance of Arsenic] which results in increased expression of PPFIA4 mRNA (PMID 32525701)
- [sodium arsenate results in increased abundance of Arsenic] which results in decreased expression of PPFIBP2 mRNA (PMID 32525701)
- [sodium arsenate results in increased abundance of Arsenic] which results in decreased expression of PPIAP26 mRNA (PMID 32525701)
- nobiletin inhibits the reaction [sodium arsenate results in increased expression of PPOX protein] (PMID 38348393)
- [sodium arsenate results in increased abundance of arsenic acid] which results in decreased expression of PPP1R12B mRNA (PMID 38630284)
- nobiletin inhibits the reaction [sodium arsenate results in decreased expression of PPP1R8 protein] (PMID 38348393)
- [sodium arsenate results in increased abundance of Arsenic] which results in decreased expression of PPP2CA mRNA (PMID 32525701)
- [sodium arsenate results in increased abundance of Arsenic] which results in increased expression of PPP2R2B mRNA (PMID 32525701)
- [sodium arsenate results in increased abundance of Arsenic] which results in decreased expression of PRDM1 mRNA (PMID 32525701)
- nobiletin inhibits the reaction [sodium arsenate results in decreased expression of PRDX3 protein] (PMID 38348393)
- [sodium arsenate results in increased abundance of Arsenic] which results in increased expression of PRELID3A mRNA (PMID 32525701)
- [sodium arsenate results in increased abundance of Arsenic] which results in decreased expression of PRMT6 mRNA (PMID 32525701)
- [sodium arsenate results in increased abundance of Arsenic] which results in decreased expression of PRPH mRNA (PMID 32525701)
- [sodium arsenate results in increased abundance of Arsenic] which results in increased expression of PRR5L mRNA (PMID 32525701)
- [sodium arsenate results in increased abundance of Arsenic] which results in decreased expression of PRSS2 mRNA (PMID 32525701)
- [sodium arsenate results in increased abundance of Arsenic] which results in decreased expression of PRSS3 mRNA (PMID 32525701)
- [sodium arsenate results in increased abundance of Arsenic] which results in decreased expression of PSAPL1 mRNA (PMID 32525701)
- [sodium arsenate results in increased abundance of Arsenic] which results in decreased expression of PSEN2 mRNA (PMID 32525701)
- [sodium arsenate results in increased abundance of Arsenic] which results in increased expression of PSG2 mRNA (PMID 32525701)
- [sodium arsenate results in increased abundance of Arsenic] which results in increased expression of PSG5 mRNA (PMID 32525701)
- nobiletin inhibits the reaction [sodium arsenate results in decreased expression of PSMA5 protein] (PMID 38348393)
- nobiletin inhibits the reaction [sodium arsenate results in decreased expression of PSMA6 protein] (PMID 38348393)
- nobiletin inhibits the reaction [sodium arsenate results in decreased expression of PSMB3 protein] (PMID 38348393)
- nobiletin inhibits the reaction [sodium arsenate results in decreased expression of PSMB4 protein] (PMID 38348393)
- nobiletin inhibits the reaction [sodium arsenate results in decreased expression of PSMB5 protein] (PMID 38348393)
- nobiletin inhibits the reaction [sodium arsenate results in decreased expression of PSMB6 protein] (PMID 38348393)
- nobiletin inhibits the reaction [sodium arsenate results in decreased expression of PSMC2 protein] (PMID 38348393)
- nobiletin inhibits the reaction [sodium arsenate results in decreased expression of PSMC4 protein] (PMID 38348393)
- nobiletin inhibits the reaction [sodium arsenate results in decreased expression of PSMC6 protein] (PMID 38348393)
- nobiletin inhibits the reaction [sodium arsenate results in decreased expression of PSMD10 protein] (PMID 38348393)
- nobiletin inhibits the reaction [sodium arsenate results in decreased expression of PSMD11 protein] (PMID 38348393)
- nobiletin inhibits the reaction [sodium arsenate results in decreased expression of PSMD4 protein] (PMID 38348393)
- nobiletin inhibits the reaction [sodium arsenate results in decreased expression of PSMD7 protein] (PMID 38348393)
- nobiletin inhibits the reaction [sodium arsenate results in decreased expression of PSME1 protein] (PMID 38348393)
- nobiletin inhibits the reaction [sodium arsenate results in increased expression of PSMF1 protein] (PMID 38348393)
- [sodium arsenate results in increased abundance of Arsenic] which results in decreased expression of PSORS1C2 mRNA (PMID 32525701)
- [sodium arsenate results in increased abundance of Arsenic] which results in decreased expression of PTPN13 mRNA (PMID 32525701)
- [sodium arsenate results in increased abundance of Arsenic] which results in increased expression of PTPRE mRNA (PMID 32525701)
- nobiletin inhibits the reaction [sodium arsenate results in decreased expression of PYCR1 protein] (PMID 38348393)
- [sodium arsenate results in increased abundance of Arsenic] which results in decreased expression of PYDC1 mRNA (PMID 32525701)
- [sodium arsenate results in increased abundance of Arsenic] which results in increased expression of PYROXD2 mRNA (PMID 32525701)
- [sodium arsenate results in increased abundance of Arsenic] which results in decreased expression of QPCT mRNA (PMID 32525701)
- nobiletin inhibits the reaction [sodium arsenate results in decreased expression of QRSL1 protein] (PMID 38348393)
- [sodium arsenate results in increased abundance of Arsenic] which results in increased expression of RAB11FIP3 mRNA (PMID 32525701)
- [sodium arsenate results in increased abundance of Arsenic] which results in decreased expression of RAB24 mRNA (PMID 32525701)
- [sodium arsenate results in increased abundance of Arsenic] which results in increased expression of RAB3IL1 mRNA (PMID 32525701)
- [sodium arsenate results in increased abundance of Arsenic] which results in increased expression of RAC1 mRNA (PMID 32525701)
- [sodium arsenate results in increased abundance of Arsenic] which results in decreased expression of RAET1G mRNA (PMID 32525701)
- [sodium arsenate results in increased abundance of Arsenic] which results in decreased expression of RAET1L mRNA (PMID 32525701)
- [sodium arsenate results in increased abundance of Arsenic] which results in increased expression of RAI1 mRNA (PMID 32525701)
- [sodium arsenate results in increased abundance of Arsenic] which results in increased expression of RAI14 mRNA (PMID 32525701)
- [sodium arsenate results in increased abundance of Arsenic] which results in decreased expression of RAP1GAP mRNA (PMID 32525701)
- [sodium arsenate results in increased abundance of Arsenic] which results in increased expression of RAP1GAP2 mRNA (PMID 32525701)
- [sodium arsenate results in increased abundance of Arsenic] which results in increased expression of RAPGEF1 mRNA (PMID 32525701)
- [sodium arsenate results in increased abundance of arsenic acid] which results in decreased expression of RAPGEFL1 mRNA (PMID 38630284)
- [sodium arsenate results in increased abundance of Arsenic] which results in decreased expression of RAPGEFL1 mRNA (PMID 32525701)
- [sodium arsenate results in increased abundance of Arsenic] which results in decreased expression of RARRES1 mRNA (PMID 32525701)
- [sodium arsenate results in increased abundance of Arsenic] which results in increased expression of RASL11B mRNA (PMID 32525701)
- nobiletin inhibits the reaction [sodium arsenate results in decreased expression of RBBP6 protein] (PMID 38348393)
- [sodium arsenate results in increased abundance of Arsenic] which results in decreased expression of RBP1 mRNA (PMID 32525701)
- [sodium arsenate results in increased abundance of Arsenic] which results in decreased expression of RCAN1 mRNA (PMID 32525701)
- [sodium arsenate results in increased abundance of Arsenic] which results in decreased expression of RDH12 mRNA (PMID 32525701)
- [sodium arsenate results in increased abundance of Arsenic] which results in decreased expression of RELCH mRNA (PMID 32525701)
- [sodium arsenate results in increased abundance of Arsenic] which results in increased expression of RENBP mRNA (PMID 32525701)
- [sodium arsenate results in increased abundance of Arsenic] which results in increased expression of RFTN1 mRNA (PMID 32525701)
- [sodium arsenate results in increased abundance of arsenic acid] which results in decreased expression of RFXAP mRNA (PMID 38630284)
- [sodium arsenate results in increased abundance of Arsenic] which results in increased expression of RGCC mRNA (PMID 32525701)
- [sodium arsenate results in increased abundance of Arsenic] which results in decreased expression of RGMA mRNA (PMID 32525701)
- [sodium arsenate results in increased abundance of Arsenic] which results in decreased expression of RHOB mRNA (PMID 32525701)
- nobiletin inhibits the reaction [sodium arsenate results in decreased expression of RHOT2 protein] (PMID 38348393)
- [sodium arsenate results in increased abundance of Arsenic] which results in decreased expression of RHOV mRNA (PMID 32525701)
- [sodium arsenate results in increased abundance of Arsenic] which results in increased expression of RHPN2 mRNA (PMID 32525701)
- [sodium arsenate results in increased abundance of Arsenic] which results in increased expression of RIPOR1 mRNA (PMID 32525701)
- [sodium arsenate results in increased abundance of Arsenic] which results in increased expression of RLF mRNA (PMID 32525701)
- [sodium arsenate results in increased abundance of Arsenic] which results in decreased expression of RNF227 mRNA (PMID 32525701)
- [sodium arsenate results in increased abundance of Arsenic] which results in increased expression of RPL21P68 mRNA (PMID 32525701)
- [sodium arsenate results in increased abundance of Arsenic] which results in increased expression of RPL21P87 mRNA (PMID 32525701)
- nobiletin inhibits the reaction [sodium arsenate results in decreased expression of RPL30 protein] (PMID 38348393)
- nobiletin inhibits the reaction [sodium arsenate results in increased expression of RPRD1B protein] (PMID 38348393)
- nobiletin inhibits the reaction [sodium arsenate results in decreased expression of RPRD2 protein] (PMID 38348393)
- [sodium arsenate results in increased abundance of Arsenic] which results in decreased expression of RPS29 mRNA (PMID 32525701)
- [sodium arsenate results in increased abundance of Arsenic] which results in decreased expression of RPSA2 mRNA (PMID 32525701)
- [sodium arsenate results in increased abundance of Arsenic] which results in decreased expression of RPTN mRNA (PMID 32525701)
- [sodium arsenate results in increased abundance of Arsenic] which results in decreased expression of RYR1 mRNA (PMID 32525701)
- [sodium arsenate results in increased abundance of Arsenic] which results in decreased expression of S100A7 mRNA (PMID 32525701)
- [sodium arsenate results in increased abundance of Arsenic] which results in decreased expression of S100A8 mRNA (PMID 32525701)
- [sodium arsenate results in increased abundance of Arsenic] which results in decreased expression of S100A9 mRNA (PMID 32525701)
- [sodium arsenate results in increased abundance of Arsenic] which results in increased expression of SAMD4A mRNA (PMID 32525701)
- [sodium arsenate results in increased abundance of Arsenic] which results in decreased expression of SAMD9 mRNA (PMID 32525701)
- [sodium arsenate results in increased abundance of Arsenic] which results in decreased expression of SBSN mRNA (PMID 32525701)
- nobiletin inhibits the reaction [sodium arsenate results in decreased expression of SCARB2 protein] (PMID 38348393)
- [sodium arsenate results in increased abundance of Arsenic] which results in increased expression of SCG5 mRNA (PMID 32525701)
- [sodium arsenate results in increased abundance of Arsenic] which results in increased expression of SCHIP1 mRNA (PMID 32525701)
- [sodium arsenate results in increased abundance of Arsenic] which results in decreased expression of SCNN1D mRNA (PMID 32525701)
- [sodium arsenate results in increased abundance of Arsenic] which results in increased expression of SCRG1 mRNA (PMID 32525701)
- nobiletin inhibits the reaction [sodium arsenate results in decreased expression of SDCBP protein] (PMID 38348393)
- [sodium arsenate results in increased abundance of Arsenic] which results in increased expression of SDCBP mRNA (PMID 32525701)
- nobiletin inhibits the reaction [sodium arsenate results in decreased expression of SDHA protein] (PMID 38348393)
- [sodium arsenate results in increased abundance of Arsenic] which results in decreased expression of SDR16C5 mRNA (PMID 32525701)
- [sodium arsenate results in increased abundance of Arsenic] which results in decreased expression of SDR9C7 mRNA (PMID 32525701)
- [sodium arsenate results in increased abundance of Arsenic] which results in decreased expression of SELENOW mRNA (PMID 32525701)
- [sodium arsenate results in increased abundance of Arsenic] which results in decreased expression of SEMA4A mRNA (PMID 32525701)
- [sodium arsenate results in increased abundance of Arsenic] which results in decreased expression of SEMA4D mRNA (PMID 32525701)
- [sodium arsenate results in increased abundance of Arsenic] which results in increased expression of SEMA5B mRNA (PMID 32525701)
- [sodium arsenate results in increased abundance of Arsenic] which results in decreased expression of SERPINA12 mRNA (PMID 32525701)
- [sodium arsenate results in increased abundance of Arsenic] which results in decreased expression of SERPINB13 mRNA (PMID 32525701)
- [sodium arsenate results in increased abundance of Arsenic] which results in decreased expression of SERPINB3 mRNA (PMID 32525701)
- [sodium arsenate results in increased abundance of Arsenic] which results in decreased expression of SERPINB4 mRNA (PMID 32525701)
- [sodium arsenate results in increased abundance of Arsenic] which results in decreased expression of SERPINB8 mRNA (PMID 32525701)
- [sodium arsenate results in increased abundance of Arsenic] which results in increased expression of SERPINE1 mRNA (PMID 32525701)
- [sodium arsenate results in increased abundance of Arsenic] which results in increased expression of SEZ6L2 mRNA (PMID 32525701)
- [sodium arsenate results in increased abundance of Arsenic] which results in increased expression of SF3A2 mRNA (PMID 32525701)
- [sodium arsenate results in increased abundance of Arsenic] which results in increased expression of SFMBT1 mRNA (PMID 32525701)
- [sodium arsenate results in increased abundance of Arsenic] which results in decreased expression of SFRP1 mRNA (PMID 32525701)
- [sodium arsenate results in increased abundance of Arsenic] which results in decreased expression of SFT2D2 mRNA (PMID 32525701)
- [sodium arsenate results in increased abundance of Arsenic] which results in increased expression of SFTA1P mRNA (PMID 32525701)
- [sodium arsenate results in increased abundance of Arsenic] which results in increased expression of SGMS2 mRNA (PMID 32525701)
- [sodium arsenate results in increased abundance of Arsenic] which results in increased expression of SH2D5 mRNA (PMID 32525701)
- [sodium arsenate results in increased abundance of Arsenic] which results in decreased expression of SH3GL3 mRNA (PMID 32525701)
- [sodium arsenate results in increased abundance of Arsenic] which results in decreased expression of SHISA2 mRNA (PMID 32525701)
- [sodium arsenate results in increased abundance of Arsenic] which results in decreased expression of SIAE mRNA (PMID 32525701)
- [sodium arsenate results in increased abundance of Arsenic] which results in decreased expression of SIDT2 mRNA (PMID 32525701)
- [sodium arsenate results in increased abundance of Arsenic] which results in decreased expression of SLC13A5 mRNA (PMID 32525701)
- sodium arsenate promotes the reaction [SLC22A8 protein results in increased import of 6-carboxyfluorescein] (PMID 28629854)
